Kinetic measurements of one enzymatic reaction
Homo sapiens: alpha-methylacyl-CoA racemase (EC 5.1.99.4).
  - forward direction; rate law Michaelis-Menten; pH 7.2, 37 °C; Vmax 5e-06 mol s^-1 g^-1, Km((S)-Trihydroxycoprostanoyl-CoA) 3.16e-05 M
  - forward direction; rate law Competitive inhibition; pH 7.2, 37 °C; Km((S)-Trihydroxycoprostanoyl-CoA) 3.16e-05 M, Vmax 5e-06 mol s^-1 g^-1, Ki(2-Methylmyristoyl-CoA) 1.9e-05 M, concentration(2-Methylmyristoyl-CoA) 0 to 0.0002 M
  - forward direction; rate law Competitive inhibition; pH 7.2, 37 °C; concentration(Ibuprofenoyl-CoA) 0 to 0.0002 M, Km((S)-Trihydroxycoprostanoyl-CoA) 3.16e-05 M, Ki(Ibuprofenoyl-CoA) 2.5e-05 M, Vmax 5e-06 mol s^-1 g^-1
Rattus norvegicus: alpha-methylacyl-CoA racemase (EC 5.1.99.4), Amacr (P70473). Source: Purification and properties of an alpha-methylacyl-CoA racemase from rat liver (PMID 8020470).
  - forward direction; tissue liver; rate law Michaelis-Menten; recombinant; pH 8, 37 °C; concentration(unknown compound) 1.44e-05 mg/ml, Km((S)-Trihydroxycoprostanoyl-CoA) 6e-05 M, concentration((S)-Trihydroxycoprostanoyl-CoA) 2.2e-06 to 1.7e-05 M, Vmax 0.0005167 mol s^-1 g^-1
  - forward direction; tissue liver; inhibited by 2-Methyloctanoyl-CoA; rate law Competitive inhibition; recombinant; pH 8, 37 °C; Ki(2-Methyloctanoyl-CoA) 0.00027 M
  - forward direction; tissue liver; inhibited by 2-Methylmyristoyl-CoA; rate law Competitive inhibition; recombinant; pH 8, 37 °C; Ki(2-Methylmyristoyl-CoA) 0.000175 M

Reaction: (S)-Trihydroxycoprostanoyl-CoA <-> (R)-Trihydroxycoprostanoyl-CoA (SABIO-RK)
MetaNetX Reaction: MNXR129816